DHRS13 (Homo sapiens): relations recorded in Comparative Toxicogenomics Database
This database curates links between chemicals and genes. Its gene-to-gene pairs are inferred by rule, often only because both genes are linked to the same chemical, so the cited papers may not show a direct effect.

DHRS13 has its expression controlled by PPARA [PMID 19710929]; TGFB1 [PMID 30165855].
DHRS13 is affected by 17beta-estradiol [PMID 30165855, 31614463]; 4,4'-sulfonyldiphenol [PMID 27685785]; N(alpha)-methyl-L-tryptophan [PMID 31054353]; aflatoxin B1 [PMID 21641981]; all-trans-retinoic acid [PMID 33167477]; aristolochic acid A [PMID 33212167]; atrazine [PMID 22378314, 25929836]; benzo[a]pyrene [PMID 21632981, 26001963, 32234424]; cisplatin [PMID 27392435]; copper(II) sulfate [PMID 19549813]; cyclosporin A [PMID 20106945, 25562108]; lead(0) [PMID 28903495]; pirinixic acid [PMID 19710929]; quercetin [PMID 21632981]; rotenone [PMID 29955902]; thapsigargin [PMID 29453283]; tunicamycin [PMID 29453283]; urethane [PMID 28818685]; valproic acid [PMID 25979313, 29154799].